EC 2.1.1.72: site-specific DNA-methyltransferase (adenine-specific) (BRENDA) (part 3 of 7)
Reaction: S-adenosyl-L-methionine + DNA adenine = S-adenosyl-L-homocysteine + DNA 6-methylaminopurine

Protein in Tequatrovirus T4: studied in [Malygin 2001a, Kossykh 1995, Malygin 2001b, Evdokimov 2002, Malygin 2000, Zinoviev 1998, Petrov 1997, Degtyarev 1995, Kossykh 1997, Horton 2005, Malygin 2003b, Zinoviev 2003, Zinoviev 2004a, Zinoviev 2004b]; DAM (P04392) [Yang 2003, Bheemanaik 2006]
Reaction and mechanism in Tequatrovirus T4: S-adenosyl-L-methionine + adenine in DNA = S-adenosyl-L-homocysteine + N6-methyladenine in DNA (steady-state-ordered bi-bi mechanism in which the order of substrate binding and product release is S-adenosyl-L-methionine, DNA, DNAMe, S-adenosyl-L-homocysteine) [Evdokimov 2002]; S-adenosyl-L-methionine + adenine in DNA = S-adenosyl-L-homocysteine + N6-methyladenine in DNA (two distinct stages of methylation under single turnover conditions) [Malygin 2003b]; S-adenosyl-L-methionine + adenine in DNA = S-adenosyl-L-homocysteine + N6-methyladenine in DNA (ordered bi bi mechanism during progressive methylation process) [Zinoviev 2003]; S-adenosyl-L-methionine + adenine in DNA = S-adenosyl-L-homocysteine + N6-methyladenine in DNA (molecular mechanism, effector action of substrates, progressive methylation of extended DNA containing more than one methylation site) [Zinoviev 2004a]; S-adenosyl-L-methionine + adenine in DNA = S-adenosyl-L-homocysteine + N6-methyladenine in DNA (active site structure, enzyme-methyl donor product interactions, substrate binding mechanism and conformational changes, overview) [Yang 2003]
Natural substrates and products in Tequatrovirus T4: S-adenosyl-L-methionine + DNA adenine -> S-adenosyl-L-homocysteine + DNA 6-methylaminopurine (specific target sequence is GATC) [Horton 2005]; S-adenosyl-L-methionine + DNA adenine -> S-adenosyl-L-homocysteine + DNA 6-methylaminopurine (unmethylated or hemimethylated DNA) [Malygin 2003b]; S-adenosyl-L-methionine plays a crucial role in reorientation of the enzyme in DNA with mutationally altered Ade residues to 2-aminopurine, overview [Zinoviev 2003]; S-adenosyl-L-methionine + DNA adenine -> S-adenosyl-L-homocysteine + DNA 6-methylaminopurine [Zinoviev 2003, Zinoviev 2004b]; S-adenosyl-L-methionine + DNA adenine -> S-adenosyl-L-homocysteine + DNA 6-methylaminopurine (hemimethylated DNA) [Zinoviev 2004a]; S-adenosyl-L-methionine + DNA adenine -> S-adenosyl-L-homocysteine + DNA 6-methylaminopurine (methylation of DNA-adenine at certain GATC sites plays a pivotal role in bacterial and phage gene expression as well as in bacterial virulence) [Yang 2003]
Substrates and products in Tequatrovirus T4: S-adenosyl-L-methionine + DNA adenine -> S-adenosyl-L-homocysteine + DNA 6-methylaminopurine (in unmethylated target (2A/A duplex), the enzyme alone randomly binds to the asymetric 2A/A duplex, S-adenosyl-L-methionine induces an allosteric T4 conformational change that promotes reorientation of the enzyme to the strand containing the native base. S-Adenosyl-L-methionine increases enzyme binding-specificity, in addition to serving as the methyl donor, the enzyme recognizes the palindromic sequence GATC) [Malygin 2001a]; S-adenosyl-L-methionine + adenine in T4 gt- dam- DNA -> S-adenosyl-L-homocysteine + N6-methyladenine in T4 gt- dam- DNA [Kossykh 1995, Kossykh 1997]; S-adenosyl-L-methionine + DNA adenine -> S-adenosyl-L-homocysteine + DNA 6-methylaminopurine (nonglucosylated unmethylated T4 gt- dam- DNA. The enzyme methylates the palindromic tetranucleotide, GATC, designated the canonical sequence. At high Mtase:DNA ratios, T4 Dam can methylate some noncanonical sequences belonging to GAY, where Y represents cytosine or thymine) [Kossykh 1995]; S-adenosyl-L-methionine + DNA adenine -> S-adenosyl-L-homocysteine + DNA 6-methylaminopurine (various synthetic oligonucleotide substrates. Upon collision of an enzyme monomer with an oligonucleotide duplex, an asymmetrical complex forms in which the enzyme (randomly oriented relative to one of the strands of the specific recognition site) catalyzes a fast transfer of the methyl group from S-adenmosylmethionine to the adenosine residue. Simultaneously, a second T4MTAse subunit is added to the complex, providing for the continuation of the reaction) [Malygin 2001b]; S-adenosyl-L-methionine + DNA adenine -> S-adenosyl-L-homocysteine + DNA 6-methylaminopurine (synthetic oligonucleotide substrates containing the native recognition site GATC or its modified variants) [Malygin 2001b]; S-adenosyl-L-methionine + DNA adenine -> S-adenosyl-L-homocysteine + DNA 6-methylaminopurine (the enzyme mediates methyl group transfer reaction from S-adenosyl-L-methionine to adenine in the palindromic recognition sequence, GATC, of a 20-mer oligonucleotide duplex) [Evdokimov 2002]; S-adenosyl-L-methionine + DNA adenine -> S-adenosyl-L-homocysteine + DNA 6-methylaminopurine (oligonucleotide substrates containing the native or modified recognition site. The enzyme recognizes the palindromic sequence GATC and catalyzes transfer of the methyl group from S-adenosyl-L-methionine to the N6-position of adenine. The release of product is the rate-limiting step in the reaction) [Malygin 2000]
Substrates and products in Tequatrovirus T4: S-adenosyl-L-methionine + DNA adenine -> S-adenosyl-L-homocysteine + DNA 6-methylaminopurine (the enzyme catalyzes methyl group transfer from S-adenosyl-L-methionine to the N6-position of adenine in the palindromic sequence GATC. The rate-limiting step is release of product methylated DNA from the enzyme) [Zinoviev 1998]; S-adenosyl-L-methionine + DNA adenine -> S-adenosyl-L-homocysteine + DNA 6-methylaminopurine (canonical 12-mer and 20-mers various defective duplexes containing some defect in the DNA-target site, e.g. the absence of an internucleotide phosphate or a nucleotide within the recognition site, or a single-stranded region) [Zinoviev 1998]; S-adenosyl-L-methionine + DNA adenine -> S-adenosyl-L-homocysteine + DNA 6-methylaminopurine (interaction with substrates containing defective recognition sites. Deoxyguanosine residues in both strands of the modified GATC are indispensable for complex formation) [Petrov 1997]; S-adenosyl-L-methionine + DNA adenine -> S-adenosyl-L-homocysteine + DNA 6-methylaminopurine [Degtyarev 1995]; S-adenosyl-L-methionine + DNA adenine -> S-adenosyl-L-homocysteine + DNA 6-methylaminopurine (nonglucosylated, hydroxymethylcytosine-containing T2gt- virion DNA has a higher level of methylation than T4gt virion DNA does) [Kossykh 1997]; DNA substrate specificities of wild-type and mutant enzymes [Horton 2005]; S-adenosyl-L-methionine + DNA adenine -> S-adenosyl-L-homocysteine + DNA 6-methylaminopurine (specific target sequence is GATC, transition of enzyme-DNA interaction from nonspecific to specific interaction utilizing different substrates, identification of discriminatory contacts stabilizing the transition state, and antidiscriminatory contacts not affecting the methylation of the cognate site but disfavor activity at noncognate sites, involved residues are M114, R116, P126, G128, R130, F111, S112, D171, K11, and Y174, overview, flipping of target adenine) [Horton 2005]; enzyme and S-adenosyl-L-methionine form a catalytically active complex [Malygin 2003b]; S-adenosyl-L-methionine + (CGG*CCG)73 oligodeoxynucleotide duplexes 5'-GATC/5'-GATC -> ? [Malygin 2003b]; S-adenosyl-L-methionine + DNA adenine -> S-adenosyl-L-homocysteine + DNA 6-methylaminopurine (unmethylated or hemimethylated DNA, two distinct stages of methylation under single turnover conditions) [Malygin 2003b]; S-adenosyl-L-methionine + oligodeoxynucleotide duplexes -> S-adenosyl-L-homocysteine + DNA 6-methylaminopurine (substrate contains one single specific recognition site as 5'-GATC/5'-GATC, or modified variants) [Malygin 2003b]
Substrates and products in Tequatrovirus T4: S-adenosyl-L-methionine + DNA adenine -> S-adenosyl-L-homocysteine + DNA 6-methylaminopurine (specific methylation of oligonucleotide duplexes containing one or two target sequence GATC sites) [Zinoviev 2003]; S-adenosyl-L-methionine + DNA adenine -> S-adenosyl-L-homocysteine + DNA 6-methylaminopurine (binding site is the GATC sequence, the adenine is located in the palindromic recognition site GATC, substrate binding mechanism) [Zinoviev 2004a]; enzyme binds also nonspecific to DNA, linear diffusion along the DNA, overview [Yang 2003]; S-adenosyl-L-methionine + DNA adenine -> S-adenosyl-L-homocysteine + DNA 6-methylaminopurine (specific methylation of target sequence GATC) [Yang 2003]; S-adenosyl-L-methionine + DNA adenine -> S-adenosyl-L-homocysteine + DNA 6-methylaminopurine (specific for methylation site sequence GATC and structure, an intact GAT sequence is essential for activity, altered structural symmetry of the DNA substrate decreases kcat sharply, the best contact between enzyme and DNA is a palindromic interaction site covering the 5'-symmetric residues, which is located in the major groove, and another one in the 3'-half covering the 3'-symmetric residues is located in the minor groove, overview) [Zinoviev 2004b]; S-adenosyl-L-methionine + DNA adenine -> S-adenosyl-L-homocysteine + DNA 6-methyladenine [Bheemanaik 2006]
Metals and ions in Tequatrovirus T4: Mg2+ (no requirement for Mg2+) [Kossykh 1995]
Activators (+) in Tequatrovirus T4: S-adenosyl-L-methionine (stimulates at increasing concentrations) [Evdokimov 2002]
Inhibitors (-) in Tequatrovirus T4: methylated DNA (competitive) [Kossykh 1995]; inhibited at ionic strength greater than 0.2 M [Kossykh 1995]; NEM [Kossykh 1995]; S-adenosyl-L-homocysteine (competitive) [Kossykh 1995]; reduction of methylation rate at high concentrations of the substrate 20-mer DNA duplex [Evdokimov 2002]; S-adenosyl-L-homocysteine (product inhibition) [Evdokimov 2002]; sinefungin [Evdokimov 2002]; S-adenosyl-L-homocysteine [Kossykh 1997]; sinefungin (i.e. adenosyl ornithine, interaction mechanism with the enzyme, binding site structure, stabilization of the flipped adenine in presence of the inhibitor) [Horton 2005]; fully methylated sites 5'-GMTC/5'-GMTC DNA (the inhibition potential of fully methylated sites 5'-GMTC/5'-GMTC is much lower for a long DNA molecule compared to short single-site duplxes, enzyme does not dissociate from the DNA but continues one-sited methylation with linear diffusion, after which it rapidly reorientates itself and reconstitutes) [Zinoviev 2003]
Ki in Tequatrovirus T4: 0.0000000046 mM for methylated DNA [Kossykh 1995]; 0.0024 mM for S-adenosyl-L-homocysteine [Kossykh 1995, Kossykh 1997]
KM in Tequatrovirus T4: 0.0000000011 mM for adenine in T4 gt- dam- DNA (nonglucosylated unmethylated T4 gt- dam- DNA) [Kossykh 1995, Kossykh 1997]; 0.0001 mM for S-adenosyl-L-methionine [Kossykh 1995, Kossykh 1997]; Km-values for oligonucleotide substrates containing the native or modified recognition site: 5.3-12.9 nM [Malygin 2000]; the T4 Dam methylation reaction cannot be explained by a simple Michaelian scheme [Zinoviev 1998]; steady-state and pre-steady-state kinetics, single turnover methylation kinetics [Malygin 2003b]; detailed steady-state and pre-steady-state kinetics for different methylation sites [Zinoviev 2003]; pre-steady-state and steady-state kinetics, reaction kinetics with diverse DNA duplex substrates, role of individual elements of the recognition site, kinetic reaction scheme assuming that the enzyme is isomerized into a catalytically active form, overview [Zinoviev 2004a]; detailed kinetics for diverse substrate duplexes and methylation sites [Zinoviev 2004b]
kcat in Tequatrovirus T4: turnover-numbers of synthetic oligonucleotide substrates containing the native recognition site GATC or its modified variants [Malygin 2001b]; turnover-numbers of the canonical 12-mer and 20 mers and for various defective duplexes [Zinoviev 1998]; 0.21 s-1 for oligodeoxynucleotide duplexes 5'-GATC/5'-GATC [Malygin 2003b]; 0.015 s-1 for DNA adenine (20mer duplex, unligated, single-site, pH 8.0, 25°C) [Zinoviev 2003]
Subunits in Tequatrovirus T4: x * 30400, SDS-PAGE [Kossykh 1995]; structure analysis of enzyme in ternary complex with partially and fully specific DNA and S-adenosyl-L-homocysteine, S-adenosyl-L-methionine, or inhibitor adenosyl ornithine, i.e. sinefungin [Horton 2005]; monomer (enzyme and S-adenosyl-L-methionine form a catalytically active complex) [Malygin 2003b]; monomer [Zinoviev 2004a]; enzyme is predominantly a monomer in solution, mechanism of DNA-induced dimerization upon binding to DNA substrate and complex formation, structure and interaction analysis of the enzyme complexed with a 12mer DNA duplex and S-adenosyl-L-homocysteine in a enzyme/duplex ratio of 2, no flipping of adenine out of the DNA duplex [Zinoviev 2004a]; the enzyme contains 2 domains: a seven-stranded catalytic domain harboring the binding sites for S-adenosyl-L-homocysteine, and a DNA binding domain of a five-helix bundle and a beta-hairpin [Yang 2003]; dimer [Bheemanaik 2006]
Molecular weight in Tequatrovirus T4: 30400 Da (x * 30400, SDS-PAGE) [Kossykh 1995]; 30690 Da (gel filtration, glycerol gradient centrifugation) [Kossykh 1995]; 28000 Da (sucrose density gradient sedimentation) [Zinoviev 2004a]; 28400 Da (gel filtration) [Zinoviev 2004a]; 30690 Da (glycerol density gradient ultracentrifugation analysis) [Zinoviev 2004a]; 30000 Da (about, recombinant enzyme, gel filtration) [Yang 2003]
pH optimum in Tequatrovirus T4: 7.5-8 [Kossykh 1995]; 8 (assay at) [Malygin 2003b, Zinoviev 2003, Zinoviev 2004b]
Temperature optimum in Tequatrovirus T4: 25 °C (assay at) [Malygin 2003b, Zinoviev 2003, Zinoviev 2004b]
Crystal structure in Tequatrovirus T4: purified recombinant enzyme in binary complex with S-adenosyl-L-homocysteine or in ternary complex with a synthetic 12 bp DNA duplex and S-adenosyl-L-homocysteine, hanging drop vapour diffusion method, 16°C, reservoir solution contains 2.4 M ammonium sulfate and 100 mM MES, pH 6.0, for the binary complex, and contains 20-25% w/v PEG 8000, 100 mM HEPES, pH 7.5, and 10 mM ammonium sulfate for the ternary complex, X-ray diffraction structure determination and analysis at 2.3-3.5 A resolution, modeling [Yang 2003]
Cloning in Tequatrovirus T4: the enzyme is subcloned into the plasmid expression vector pJW2 [Kossykh 1995]
Purification in Tequatrovirus T4: recombinant enzyme by several chromatographic steps [Yang 2003]
Application in Tequatrovirus T4: medicine (potential targets for both vaccines and antimicrobials) [Bheemanaik 2006]
Names used in Tequatrovirus T4: T4 Dam (N6-Ade)-MTase [Malygin 2001a]; T4DNA-(N6-adenine)-methyltransferase [Malygin 2001b]; T4 DNA-adenine methyltransferase [Horton 2005]; T4Dam [Horton 2005, Zinoviev 2004a, Yang 2003, Zinoviev 2004b]; DNA-(N6-adenine)-methyltransferase [Zinoviev 2003]; N6-Ade MTase [Zinoviev 2003]; T4 Dam [Zinoviev 2003, Bheemanaik 2006]; T4 Dam DNA-(N6-adenine)-methyltransferase [Zinoviev 2003]; T4 Dam MTase [Zinoviev 2003]; enzyme belongs to the Dam MTase family [Zinoviev 2004a]; T4 Dam DNA methyltransferase [Zinoviev 2004a]; Dam MTase [Yang 2003]; DNA adenine methyltransferase [Yang 2003]; MTase [Yang 2003]; DNA [amino]-methyltransferase [Zinoviev 2004b]; DNA-[N6-adenine] MTase [Zinoviev 2004b]; T4Dam DNA-[N6-adenine] MTase [Zinoviev 2004b]; [N6-adenine] MTase [Zinoviev 2004b]; Dam [Bheemanaik 2006]; DNA adenine MTase [Bheemanaik 2006]; N6-adenine MTase [Bheemanaik 2006]

Protein in Caulobacter vibrioides: studied in [Berdis 1998, Bheemanaik 2006, Low 2008, Marinus 2009, Albu 2012, Maier 2015, Maier 2018, Gupta 2015]; ccrMIM (P0CAW2) [Horton 2019]
Natural substrates and products in Caulobacter vibrioides: S-adenosyl-L-methionine + DNA adenine -> S-adenosyl-L-homocysteine + DNA 6-methylaminopurine (the enzyme is involved in cell cycle regulation of Caulobacter crescentus) [Berdis 1998]; S-adenosyl-L-methionine + DNA adenine -> S-adenosyl-L-homocysteine + DNA 6-methyladenine (the target sequence is 5'GATC3') [Low 2008]; S-adenosyl-L-methionine + DNA adenine -> S-adenosyl-L-homocysteine + DNA 6-methyladenine (the DNA target sequence is GANTC, CcrM is more active on hemimethylated than unmethylated DNA) [Marinus 2009]; the enzyme methylates adenine residues in 5'-GANTC-3' sequences [Maier 2018]; S-adenosyl-L-methionine + adenine in DNA -> S-adenosyl-L-homocysteine + N6-methyladenine in DNA [Maier 2018]; S-adenosyl-L-methionine + DNA adenine -> S-adenosyl-L-homocysteine + DNA 6-methyladenine (the enzyme methylates the adenine of hemimethylated GANTC after replication) [Horton 2019]; S-adenosyl-L-methionine + mRNA -> S-adenosyl-L-homocysteine + mRNA containing N6-methyladenine [Gupta 2015]
Substrates and products in Caulobacter vibrioides: S-adenosyl-L-methionine + DNA adenine -> S-adenosyl-L-homocysteine + DNA 6-methylaminopurine (the enzyme preferentially binds DNA before S-adenosylmethionine. S-Adenosylhomocysteine is preferentially released from the enzyme before fully methylated DNA. Binding of both substrates and methylation occurs first in a rapid step followed by regeneration of enzyme in a second rate-limiting step) [Berdis 1998]; S-adenosyl-L-methionine + DNA adenine -> S-adenosyl-L-homocysteine + DNA 6-methyladenine [Bheemanaik 2006]; the enzyme has a high specificity for GANTC sites, with only minor preferences at the central position. It slightly (1.5fold) prefers hemimethylated DNA over methylated DNA [Albu 2012]; S-adenosyl-L-methionine + DNA adenine -> S-adenosyl-L-homocysteine + DNA 6-methyladenine (129-mer DNA or pUC19 DNA are used as substrates) [Albu 2012]; the enzyme methylates GANTC sequences but does not specifically bind to DNA containing GANTC sequences [Maier 2015]; S-adenosyl-L-methionine + DNA adenine -> S-adenosyl-L-homocysteine + DNA 6-methylaminopurine (a biotinylated double stranded 23mer oligodeoxynucleotide with one hemimethylated GANTC site is used as substrate) [Maier 2015]; the enzyme does not specifically bind to DNA containing GANTC sequences [Gupta 2015]
kcat in Caulobacter vibrioides: 0.33 s-1 for DNA adenine [Bheemanaik 2006]
Function in Caulobacter vibrioides: physiological function (transcriptional inhibition by hemimethylation of genes dnaA, ccrM, and ctrA) [Low 2008]; physiological function (CcrM regulates the genes dnaA, ctrA, and ccrM at transcriptional level) [Marinus 2009]
Variants in Caulobacter vibrioides: D347A (the mutant shows wild type-like methylation activity) [Maier 2015, Gupta 2015]; H317A (the mutant shows a severely decreased methylation activity compared to the wild type enzyme (below 10% activity)) [Maier 2015]; H336A (the mutant shows a severely decreased methylation activity compared to the wild type enzyme (below 10% activity)) [Maier 2015]; K318A (the mutant shows wild type-like methylation activity) [Maier 2015, Gupta 2015]; N330A (the mutant shows a severely decreased methylation activity compared to the wild type enzyme (below 10% activity)) [Maier 2015]; Q324A (the mutant shows wild type-like methylation activity) [Maier 2015, Gupta 2015]; R272A (the mutant shows a severely decreased methylation activity compared to the wild type enzyme (below 10% activity)) [Maier 2015]; R302A (the mutant shows a severely decreased methylation activity compared to the wild type enzyme (below 10% activity)) [Maier 2015]; R350A (the mutant shows a severely decreased methylation activity compared to the wild type enzyme (below 10% activity)) [Maier 2015]; R354A (the mutant shows wild type-like methylation activity) [Maier 2015, Gupta 2015]; S315A (the mutant shows a severely decreased methylation activity compared to the wild type enzyme (below 10% activity)) [Maier 2015]; S315A/H317A/N330A/R350A (the mutant shows about 90% reduced methylation activity on double stranded DNA but no effect on S-adenosyl-L-methionione binding) [Horton 2019]; W332A (inactive) [Horton 2019]; H317A (the mutant shows a severely decreased methylation activity (to less than 10%) compared to the wild type enzyme) [Gupta 2015]; H336A (the mutant shows a severely decreased methylation activity (to less than 10%) compared to the wild type enzyme) [Gupta 2015]; K267A (the mutant shows wild type-like methylation activity) [Gupta 2015]; N330A (the mutant shows a severely decreased methylation activity (to less than 10%) compared to the wild type enzyme) [Gupta 2015]; R268A (the mutant shows wild type-like methylation activity) [Gupta 2015]; R272A (the mutant shows a severely decreased methylation activity (to less than 10%) compared to the wild type enzyme) [Gupta 2015]; R302A (the mutant shows a severely decreased methylation activity (to less than 10%) compared to the wild type enzyme) [Gupta 2015]; R350A (the mutant shows a severely decreased methylation activity (to less than 10%) compared to the wild type enzyme) [Gupta 2015]; S315A (the mutant shows a severely decreased methylation activity (to less than 10%) compared to the wild type enzyme) [Gupta 2015]
Subunits in Caulobacter vibrioides: dimer (in solution, but dissociate into monomers upon addition of the DNA) [Bheemanaik 2006]; x * 40000, SDS-PAGE [Albu 2012]; x * 39000, SDS-PAGE [Maier 2015, Gupta 2015]; dimer [Horton 2019]
Molecular weight in Caulobacter vibrioides: 40000 Da (x * 40000, SDS-PAGE) [Albu 2012]; 39000 Da (x * 39000, SDS-PAGE) [Maier 2015]
Thermal stability in Caulobacter vibrioides: 4 °C (fully active) [Berdis 1998]; 30 °C (thermally inactivated within 20 min) [Berdis 1998]
Crystal structure in Caulobacter vibrioides: in complex with double-stranded DNA containing the recognition sequence GANTC, sitting drop vapor diffusion method, using 0.1 M HEPES pH 7.8, with 10% (w/v) polyethylene glycol 8000 and 3% (w/v) polyethylene glycol 6000 [Horton 2019]
Cloning in Caulobacter vibrioides: subcloned into pET21b overexpression in Escherichia coli [Berdis 1998]; expressed in Escherichia coli [Albu 2012]; expressed in Escherichia coli BL21(DE3) cells [Horton 2019]; expressed in Escherichia coli HMS174 (DE3) and ER2566 cells [Gupta 2015]
Purification in Caulobacter vibrioides: Ni-NTA agarose column chromatography, gel filtration [Albu 2012]; Ni-NTA agarose column chromatography [Maier 2015]; HisTrap nickel affinity column chromatography [Horton 2019]; Ni-NTA column chromatography [Gupta 2015]
Application in Caulobacter vibrioides: medicine (potential targets for both vaccines and antimicrobials) [Bheemanaik 2006]
Names used in Caulobacter vibrioides: CcrM [Bheemanaik 2006, Marinus 2009, Albu 2012, Maier 2015, Maier 2018, Horton 2019, Gupta 2015]; Dam [Bheemanaik 2006, Low 2008]; DNA adenine MTase [Bheemanaik 2006]; N6-adenine MTase [Bheemanaik 2006]; Dam methylase [Low 2008]; DNA adenine methyltransferase [Low 2008, Marinus 2009, Horton 2019]; cell-cycle regulating MTase [Albu 2012]; DNA-(adenine-N6)-methyltransferase [Albu 2012]; DNA-(adenine N6)-methyltransferase [Maier 2015, Gupta 2015]; cell cycle-regulated methyltransferase [Maier 2018]; cell cycle-regulated DNA methyltransferase [Horton 2019]; DNA MTase [Gupta 2015]

Protein in Homo sapiens: studied in [Hattman 2005, Woodcock 2019]; HEMK2 (Q9Y5N5) [Ren 2011]
Natural substrates and products in Homo sapiens: purified recombinant enzyme, in the presence of S-adenosyl-L-methionine and other cofactors, is unable to methylate trivalent inorganic arsenic or monomethylarsonous acid [Ren 2011]
Substrates and products in Homo sapiens: the enzyme complex shows strong activity on single-stranded oligo 6 T (containing GGACT), much reduced activities on 4 T (containing GGAGT) and 4B (AGACT), and no activity on oligos having two substitutions within the recognition, e.g. 6B (AGAGT) or 5 T and 5B (GGATC). Furthermore, the enzyme complex has no activity on an oligo-containing G and C only and no activity on A-containing oligos without matching consensus sequence. The enzyme complex acts on single-stranded DNA (6 T) faster than that on the corresponding single-stranded RNA and is inactive on double-stranded DNA or RNA/DNA hybrid [Woodcock 2019]; S-adenosyl-L-methionine + DNA adenine -> S-adenosyl-L-homocysteine + DNA 6-methyladenine (the enzyme complex is active on single-stranded and unpaired DNA in vitro and methylates GGACT in single-strand DNA and double-strand DNA-containing mismatches) [Woodcock 2019]
Function in Homo sapiens: metabolism (the enzyme potentially participates in arsenic metabolism in vivo) [Ren 2011]; physiological function (the enzyme plays a significant role in determining susceptibility to arsenic toxicity and carcinogenicity. Overexpression of the enzyme in UROtsa cells increases resistance to arsenic treatment) [Ren 2011]
Localisation in Homo sapiens: nucleus [Woodcock 2019]
Source tissue in Homo sapiens: adipose tissue [Ren 2011]; adrenal gland [Ren 2011]; artery (intercranial artery) [Ren 2011]; bile duct [Ren 2011]; bone marrow [Ren 2011]; brain [Ren 2011]; bronchus [Ren 2011]; colon [Ren 2011]; duodenum [Ren 2011]; epididymis [Ren 2011]; esophagus [Ren 2011]; heart [Ren 2011]; HEK-293 cell [Ren 2011]; HeLa cell [Ren 2011]; HL-60 cell [Ren 2011]; kidney [Ren 2011]; larynx [Ren 2011]; leukocyte [Ren 2011]; liver [Ren 2011]; lung [Ren 2011]; lymph node [Ren 2011]; mammary gland (lowest expression) [Ren 2011]; muscle [Ren 2011]; nasal mucosa [Ren 2011]; optic nerve [Ren 2011]; ovary [Ren 2011]; oviduct [Ren 2011]; palatine uvula [Ren 2011]; pancreas [Ren 2011]; parathyroid gland (highest expression) [Ren 2011]; pericardium [Ren 2011]; pituicyte [Ren 2011]; placenta [Ren 2011]; prostate gland [Ren 2011]; rectum [Ren 2011]; salivary gland [Ren 2011]; seminal vesicle [Ren 2011]; skin [Ren 2011]; small intestine [Ren 2011]; spleen [Ren 2011]; testis [Ren 2011]; thymus [Ren 2011]; thyroid gland [Ren 2011]; tonsil [Ren 2011]; urethra [Ren 2011]; urinary bladder [Ren 2011]; UROtsa cell [Ren 2011]; uterine cervix [Ren 2011]; uterus [Ren 2011]; vagina [Ren 2011]; vena cava [Ren 2011]; MOLM-13 cell [Woodcock 2019]
Application in Homo sapiens: potential ORF that appears to code for DNA-[adenine] MTase, seems to be a pseudogene [Hattman 2005]
Names used in Homo sapiens: DNA-[adenine] methyltransferase [Hattman 2005]; DNA-[adenine] MTase [Hattman 2005]; N-6 adenine-specific DNA methyltransferase 1 [Ren 2011]; N6AMT1 [Ren 2011]; DNA adenine-N6 MTase [Woodcock 2019]; MettL3-MettL14 complex [Woodcock 2019]; sequence-specific DNA adenine methyltransferase [Woodcock 2019]

References:
[Malygin 2001a] Malygin, E.G.; Evdokimov, A.A.; Zinoviev, V.V.; Ovechkina, L.G.; Lindstrom, W.M.; Reich, N.O.; Schlagman, S.L.; Hattman, S. A dual role for substrate S-adenosyl-L-methionine in the methylation reaction with bacteriophage T4 Dam DNA-[N6-adenine]-methyltransferase (2001), Nucleic Acids Res., 29, 2361-2369.
[Kossykh 1995] Kossykh, V.G.; Schlagman, S.L.; Hattman, S. Phage T4 DNA [N6-adenine]methyltransferase. Overexpression, purification, and characterization (1995), J. Biol. Chem., 270, 14389-14393.
[Malygin 2001b] Malygin, E.G.; Ovechkina, L.G.; Evdokimov, A.A.; Zinoviev, V.V. Single turnover kinetics of methylation by T4 DNA-(N6-adenine)-methyltransferase (2001), Mol. Biol., 35, 56-68.
[Evdokimov 2002] Evdokimov, A.A.; Zinoviev, V.V.; Malygin, E.G.; Schlagman, S.L.; Hattman, S. Bacteriophage T4 Dam DNA-[N6-adenine]methyltransferase. Kinetic evidence for a catalytically essential conformational change in the ternary complex (2002), J. Biol. Chem., 277, 279-286.
[Malygin 2000] Malygin, E.G.; Lindstrom, W.M., Jr.; Schlagman, S.L.; Hattman, S.; Reich, N.O. Pre-steady state kinetics of bacteriophage T4 Dam DNA-[N6-adenine] methyltransferase: interaction with native (GATC) or modified sites (2000), Nucleic Acids Res., 28, 4207-4211.
[Berdis 1998] Berdis, A.J.; Lee, I.; Coward, J.K.; Stephens, C.; Wright, R.; Shapiro, L.; Benkovic, S.J. A cell cycle-regulated adenine DNA methyltransferase from Caulobacter crescentus processively methylates GANTC sites on hemimethylated DNA (1998), Proc. Natl. Acad. Sci. USA, 95, 2874-2879.
[Zinoviev 1998] Zinoviev, V.V.; Evdokimov, A.A.; Gorbunov, Y.A.; Malygin, E.G.; Kossykh, V.G.; Hattman, S. Phage T4 DNA [N6-adenine] methyltransferase. Kinetic studies using oligonucleotides containing native or modified recognition sites (1998), Biol. Chem., 379, 481-488.
[Petrov 1997] Petrov, N.A.; Gorbunov, Y.A.; Malygin, E.G. Interaction of T4 phage DNA-[N6-adenine]-methyltransferase with substrates containing defective recognition sites (1997), Mol. Biol., 31, 827-831.
[Degtyarev 1995] Degtyarev, S.K.; Prikhodko, E.A.; Rechkunova, N.I.; Prikhodko, G.G.; Krasnykh, V.N. Biochemical characterization of VspI methyltransferase (1995), Gene, 157, 65-66.
[Kossykh 1997] Kossykh, V.G.; Schlagman, S.L.; Hattman, S. Comparative studies of the phage T2 and T4 DNA (N6-adenine)methyltransferases: amino acid changes that affect catalytic activity (1997), J. Bacteriol., 179, 3239-3243.
[Horton 2005] Horton, J.R.; Liebert, K.; Hattman, S.; Jeltsch, A.; Cheng, X. Transition from nonspecific to specific DNA interactions along the substrate-recognition pathway of dam methyltransferase (2005), Cell, 121, 349-361.
[Malygin 2003b] Malygin, E.G.; Lindstrom, W.M., Jr.; Zinoviev, V.V.; Evdokimov, A.A.; Schlagman, S.L.; Reich, N.O.; Hattman, S. Bacteriophage T4Dam (DNA-(adenine-N6)-methyltransferase): evidence for two distinct stages of methylation under single turnover conditions (2003), J. Biol. Chem., 278, 41749-41755.
[Zinoviev 2003] Zinoviev, V.V.; Evdokimov, A.A.; Malygin, E.G.; Schlagman, S.L.; Hattman, S. Bacteriophage T4 Dam DNA-(N6-adenine)-methyltransferase. Processivity and orientation to the methylation target (2003), J. Biol. Chem., 278, 7829-7833.
[Zinoviev 2004a] Zinoviev, V.V.; Evdokimov, A.A.; Hattman, S.; Malygin, E.G. Molecular enzymology of phage T4 Dam DNA methyltransferase (2004), Mol. Biol., 38, 737-751.
[Yang 2003] Yang, Z.; Horton, J.R.; Zhou, L.; Zhang, X.J.; Dong, A.; Zhang, X.; Schlagman, S.L.; Kossykh, V.; Hattman, S.; Cheng, X. Structure of the bacteriophage T4 DNA adenine methyltransferase (2003), Nat. Struct. Biol., 10, 849-855.
[Zinoviev 2004b] Zinoviev, V.V.; Yakishchik, S.I.; Evdokimov, A.A.; Malygin, E.G.; Hattman, S. Symmetry elements in DNA structure important for recognition/methylation by DNA [amino]-methyltransferases (2004), Nucleic Acids Res., 32, 3930-3934.
[Bheemanaik 2006] Bheemanaik, S.; Reddy, Y.V.; Rao, D.N. Structure, function and mechanism of exocyclic DNA methyltransferases (2006), Biochem. J., 399, 177-190.
[Hattman 2005] Hattman, S. DNA-[adenine] methylation in lower eukaryotes (2005), Biochemistry (Moscow), 70, 550-558.
[Low 2008] Low, D.; Casadesus, J. Clocks and switches: bacterial gene regulation by DNA adenine methylation (2008), Curr. Opin. Microbiol., 11, 106-112.
[Marinus 2009] Marinus, M.G.; Casadesus, J. Roles of DNA adenine methylation in host-pathogen interactions: mismatch repair, transcriptional regulation, and more (2009), FEMS Microbiol. Rev., 33, 488-503.
[Ren 2011] Ren, X.; Aleshin, M.; Jo, W.J.; Dills, R.; Kalman, D.A.; Vulpe, C.D.; Smith, M.T.; Zhang, L. Involvement of N-6 adenine-specific DNA methyltransferase 1 (N6AMT1) in arsenic biomethylation and its role in arsenic-induced toxicity (2011), Environ. Health Perspect., 119, 771-777.
[Albu 2012] Albu, R.F.; Jurkowski, T.P.; Jeltsch, A. The Caulobacter crescentus DNA-(adenine-N6)-methyltransferase CcrM methylates DNA in a distributive manner (2012), Nucleic Acids Res., 40, 1708-1716.
[Maier 2015] Maier, J.; Albu, R.; Jurkowski, T.; Jeltsch, A. Investigation of the C-terminal domain of the bacterial DNA-(adenine N6)-methyltransferase CcrM (2015), Biochimie, 119, 60-67.
[Woodcock 2019] Woodcock, C.; Yu, D.; Hajian, T.; Li, J.; Huang, Y.; Dai, N.; Correa, I.J.; Wu, T.; Vedadi, M.; Zhang, X.; Cheng, X. Human MettL3-MettL14 complex is a sequence-specific DNA adenine methyltransferase active on single-strand and unpaired DNA in vitro (2019), Cell Discov., 5, 63 .
[Maier 2018] Maier, J.A.H.; Jeltsch, A. Design and application of 6mA-specific zinc-finger proteins for the readout of DNA methylation (2018), Methods Mol. Biol., 1867, 29-41 .
[Horton 2019] Horton, J.R.; Woodcock, C.B.; Opot, S.B.; Reich, N.O.; Zhang, X.; Cheng, X. The cell cycle-regulated DNA adenine methyltransferase CcrM opens a bubble at its DNA recognition site (2019), Nat. Commun., 10, 4600 .
[Gupta 2015] Gupta, Y.K.; Chan, S.H.; Xu, S.Y.; Aggarwal, A.K. Structural basis of asymmetric DNA methylation and ATP-triggered long-range diffusion by EcoP15I (2015), Nat. Commun., 6, 7363 .